MNXR118879: protein-N(pi)-phosphohistidine--D-glucosaminate phosphotransferase

Reaction: 2-amino-2-deoxy-D-gluconate 6-phosphate (MNXM146133) [side 1] + an [HPr]-L-histidine (MNXM162244) [side 1] = an [HPr protein]-Npi-phospho-L-histidine (MNXM162243) [side 1] + 2-amino-2-deoxy-D-gluconate (MNXM2469) [side 2]
Mass and charge balanced. Transport between compartments.
Compounds:
- 2-amino-2-deoxy-D-gluconate 6-phosphate (MNXM146133; chebi:75705), C6H12NO9P, charge -2, SMILES [NH3+][C@@H](C(=O)[O-])[C@@H](O)[C@H](O)[C@H](O)COP(=O)([O-])[O-]
- an [HPr]-L-histidine (MNXM162244; metacycM:Hpr-Histidine), C6H7N3O*2, charge 0, SMILES [*]N[C@@H](CC1=CNC=N1)C([*])=O
- an [HPr protein]-Npi-phospho-L-histidine (MNXM162243; metacycM:Hpr-pi-phospho-L-histidines), C6H6N3O4P*2, charge -2, SMILES [*]N[C@@H](CC1=CN=CN1P(=O)([O-])[O-])C([*])=O
- 2-amino-2-deoxy-D-gluconate (MNXM2469; chebi:58269), C6H13NO6, charge 0, SMILES [NH3+][C@@H](C(=O)[O-])[C@@H](O)[C@H](O)[C@H](O)CO
EC numbers: 2.7.1.203 (protein-N(pi)-phosphohistidine--D-glucosaminate phosphotransferase)

The same reaction in each source database:
- MetaCyc RXN-14729: an [HPr protein]-Npi-phospho-L-histidine [inside] + 2-amino-2-deoxy-D-gluconate [outside] => 2-amino-2-deoxy-D-gluconate 6-phosphate [inside] + an [HPr]-L-histidine [inside]
